RHEA:86431: tyramine N-feruloyltransferase

Enzyme classification: EC 2.3.1.110, tyramine N-feruloyltransferase
Equation: (E)-cinnamoyl-CoA + tyramine = N-[(E)-cinnamoyl]tyramine + CoA + H(+)
Left side:
- (E)-cinnamoyl-CoA [(E)-cinnamoyl-CoA(4−)]: CHEBI:57252; formula C30H38N7O17P3S, charge -4; SMILES CC(C)(COP(=O)([O-])OP(=O)([O-])OC[C@H]1O[C@@H](n2cnc3c(N)ncnc32)[C@H](O)[C@@H]1OP(=O)([O-])[O-])[C@@H](O)C(=O)NCCC(=O)NCCSC(=O)/C=C/c1ccccc1
- tyramine [tyraminium]: CHEBI:327995; formula C8H12NO, charge 1; SMILES [NH3+]CCc1ccc(O)cc1
Right side:
- N-[(E)-cinnamoyl]tyramine [N-trans-cinnamoyltyramine]: CHEBI:177872; formula C17H17NO2, charge 0
- CoA [coenzyme A(4−)]: CHEBI:57287; formula C21H32N7O16P3S, charge -4; SMILES CC(C)(COP(=O)([O-])OP(=O)([O-])OC[C@H]1O[C@@H](n2cnc3c(N)ncnc32)[C@H](O)[C@@H]1OP(=O)([O-])[O-])[C@@H](O)C(=O)NCCC(=O)NCCS
- H(+) [hydron]: CHEBI:15378; formula H, charge 1; SMILES [H+]
Status: approved, chemically balanced.
Cross-references: MetaCyc RXN-8713
Comment: Published in: Negrel J, Martin C. "The biosynthesis of feruloyltyramine in Nicotiana tabacum." Phytochemistry 23(12);2797-2801; 1984. DOI:10.1016/0031-9422(84)83018-6

Literature: PMID:9933628
